Relations of Homo sapiens CASC15 in Comparative Toxicogenomics Database, through Pathway Commons
This database curates links between chemicals and genes. Its gene-to-gene pairs are inferred by rule, often only because both genes are linked to the same chemical, so the cited papers may not show a direct effect.

CASC15 has its expression controlled by INS [PMID 28628672].
CASC15 is affected by (+)-catechin [PMID 24763279]; 17beta-estradiol [PMID 25321415]; 3-isobutyl-1-methyl-7H-xanthine [PMID 28628672]; 4,4'-sulfonyldiphenol [PMID 28628672, 31601247]; Aflatoxin B2 alpha [PMID 30157460]; Arsenic [PMID 32525701]; S-(1,2-dichlorovinyl)-L-cysteine [PMID 35811015]; benzo[a]pyrene [PMID 27901495, 32234424]; bisphenol A [PMID 31601247]; butanal [PMID 26079696]; cisplatin [PMID 27392435]; cyclosporin A [PMID 27989131]; dexamethasone [PMID 25047013, 28628672]; fulvestrant [PMID 31601247]; indometacin [PMID 28628672]; nickel atom [PMID 24768652, 25583101]; propanal [PMID 26079696]; silicon dioxide [PMID 25895662]; sodium arsenite [PMID 29301061]; temozolomide [PMID 31758290]; titanium dioxide [PMID 34973136]; valproic acid [PMID 29154799].